# phospholipid-transporting ATPase IIA
KEGG ortholog K26679
Symbol: ATP9A
EC: 7.6.2.1

## Diseases
* Syndromic neurodevelopmental disorder (H02459)

## Functional classification
* KEGG Orthology (KO) > Brite Hierarchies > Protein families: genetic information processing > Membrane trafficking
* Enzymes > 7. Translocases > 7.6  Catalysing the translocation of other compounds > 7.6.2  Linked to the hydrolysis of a nucleoside triphosphate > 7.6.2.1  P-type phospholipid transporter
* Membrane trafficking > Endosome - Golgi transport > Others > Others

## Genes in model organisms
* Homo sapiens (human): ATP9A
* Mus musculus (house mouse): Atp9a
* Rattus norvegicus (rat): Atp9a
* Danio rerio (zebrafish): atp9a

## Cross-references
* GO: 0140326
* TC: 3.A.3.8.16

## References
* Tanaka Y et al. The phospholipid flippase ATP9A is required for the recycling pathway from the endosomes to the plasma membrane. Mol Biol Cell 27:3883-3893 (2016) doi:10.1091/mbc.E16-08-0586
